Pathway figure: Genetic alterations in fatty acid transport and metabolism genes are associated with metastatic progression and poor prognosis of human cancers
Paper: Genetic alterations in fatty acid transport and metabolism genes are associated with metastatic progression and poor prognosis of human cancers. Aritro Nath, et al. Sci Rep. 2016;6:18669. PMC4698658, Figure 1
Possible Homo sapiens genes, matched automatically to the figure's text: IMPACT, CAV1, CD36, SREBF1, TIGAR, LIPE, MGLL, FASN, ACAA1, MTOR, CPT1C, SCO2, MYC, PDK1, HIF1A

Caption: (A) Schematic showing the approach and datasets used in the study to identify metabolic alterations that are relevant to metastatic progression of cancer cells. Mutation, CNA and mRNA expression data of the genes in the literature-derived model were analyzed for statistical significance in samples stratified by metastatic status. (B) Literature-derived metabolic pathway model showing the genetic alterations that control glucose and fatty acid metabolism in cancer cells. The genes affecting FA transport were included in the pathway as potential contributors to the FA pool. FATPs indicate FATP1-6, FABPs indicate FABP1-9, and PPARs indicate PPAR-α, -δ and -γ. Silver ovals = proteins/enzymes, gold ovals = transcription factors, blue box = metabolites, dashed lines = transport, yellow box = ATP.
